Reaction: NADPH + 5alpha-Dihydrotestosterone-17beta-glucuronide <-> NADP+ + 5alpha-Androstane-3alpha-hydroxy,17beta-glucuronide (SABIO-RK)

Homo sapiens: With NAD(+) or NADP(+) as acceptor (EC 1.1.1), AKR1C4 (P17516). Source: Human cytosolic hydroxysteroid dehydrogenases of the aldo-keto reductase superfamily catalyze reduction of conjugated steroids: Implications for phase I and phase II steroid hormone metabolism (PMID 19218247).
  - NADPH + 5alpha-Dihydrotestosterone-17beta-glucuronide => NADP+ + 5alpha-Androstane-3alpha-hydroxy,17beta-glucuronide; rate law Michaelis-Menten; recombinant; pH 7; kcat/Km(5alpha-Dihydrotestosterone-17beta-glucuronide) 2.667e+05 M^-1 s^-1, concentration(5alpha-Dihydrotestosterone-17beta-glucuronide) 1e-07 to 5e-05 M, concentration(NADPH) 1.2e-05 to 2.5e-05 M, concentration(unknown compound) 0.0017 mg/ml, kcat 0.05467 ± 0.001333 s^-1, Km(5alpha-Dihydrotestosterone-17beta-glucuronide) 0 to 2e-07 M